starch degradation locus of Lactobacillus acidophilus (PUL0230)

Experimentally studied polysaccharide utilization locus (dbCAN-PUL).
Substrate: starch
Direction: degradation
Organism: Lactobacillus acidophilus
Genome: CP000033.3, 1872452-1887508
Loci: LBA1864-LBA1874
Evidence: RT-PCR, enzyme activity assay, clone, enzyme kinetic analysis, thin layer chromatography, crystallization
PMID: 22685275+32444471
CAZyme families: CBM34|GH13_20,GH13_31,GH65
Paper: Enzymology and structure of the GH13_31 glucan 1,6-alpha-glucosidase that confers isomaltooligosaccharide utilization in the probiotic Lactobacillus acidophilus NCFM. 22685275, J Bacteriol. 2012 Aug;194(16):4249-59. doi: 10.1128/JB.00622-12. Epub 2012 Jun 8.

Isomaltooligosaccharides (IMO) have been suggested as promising prebiotics that stimulate the growth of probiotic bacteria. Genomes of probiotic lactobacilli from the acidophilus group, as represented by Lactobacillus acidophilus NCFM, encode alpha-1,6 glucosidases of the family GH13_31 (glycoside hydrolase family 13 subfamily 31) that confer degradation of IMO. These genes reside frequently within maltooligosaccharide utilization operons, which include an ATP-binding cassette transporter and alpha-glucan active enzymes, e.g., maltogenic amylases and maltose phosphorylases, and they also occur separated from any carbohydrate transport or catabolism genes on the genomes of some acidophilus complex members, as in L. acidophilus NCFM. Besides the isolated locus encoding a GH13_31 enzyme, the ABC transporter and another GH13 in the maltooligosaccharide operon were induced in response to IMO or maltotetraose, as determined by reverse transcription-PCR (RT-PCR) transcriptional analysis, suggesting coregulation of alpha-1,6- and alpha-1,4-glucooligosaccharide utilization loci in L. acidophilus NCFM. The L. acidophilus NCFM GH13_31 (LaGH13_31) was produced recombinantly and shown to be a glucan 1,6-alpha-glucosidase active on IMO and dextran and product-inhibited by glucose. The catalytic efficiency of LaGH13_31 on dextran and the dextran/panose (trisaccharide) efficiency ratio were the highest reported for this class of enzymes, suggesting higher affinity at distal substrate binding sites. The crystal structure of LaGH13_31 was determined to a resolution of 2.05 A and revealed additional substrate contacts at the +2 subsite in LaGH13_31 compared to the GH13_31 from Streptococcus mutans (SmGH13_31), providing a possible structural rationale to the relatively high affinity for dextran. A comprehensive phylogenetic and activity motif analysis mapped IMO utilization enzymes from gut microbiota to rationalize preferential utilization of IMO by gut residents.

Genes in order:

LBA1864, 1-858 (-): transporter, TC 3.A.1.1.27
LBA1865, 861-2219 (-): transporter, TC 3.A.1.1.27
LBA1866, 2290-3516 (-): transporter, TC 3.A.1.1.27
LBA1867 (msmK), 3603-4709 (-): transporter, TC 3.A.1.1.20
LBA1868, 4758-6140 (+): signal transduction protein, HTH_12
LBA1869 (pgmB), 6198-6863 (-): beta-phosphoglucomutase
LBA1870, 6848-9118 (-): CAZyme, GH65
LBA1871, 9289-11010 (-): CAZyme, CBM34 + GH13_20
LBA1872, 11014-12669 (-): CAZyme, GH13_31
LBA1873 (ackA), 12781-13956 (-): acetate kinase
LBA1874, 14097-15047 (-): transcription factor, LacI,DBD-SUPERFAMILY + 0036955
LBA1875, 15056-15057 (-): protein-tyrosine phosphatase